EC 6.2.1.12, 4-coumarate---CoA ligase (SABIO-RK enzyme)
Other names: 4-coumarate:CoA ligase (AMP-forming); 4-coumaroyl-CoA synthetase; p-coumaroyl CoA ligase; p-coumaryl coenzyme A synthetase; p-coumaryl-CoA synthetase; p-coumaryl-CoA ligase; feruloyl CoA ligase; hydroxycinnamoyl CoA synthetase; 4-coumarate:coenzyme A ligase; caffeolyl coenzyme A synthetase; p-hydroxycinnamoyl coenzyme A synthetase; feruloyl coenzyme A synthetase; sinapoyl coenzyme A synthetase; 4-coumaryl-CoA synthetase; hydroxycinnamate:CoA ligase; p-coumaryl-CoA ligase; p-hydroxycinnamic acid:CoA ligase; 4CL
Class: Ligases > Forming carbon-sulfur bonds > Acid--thiol ligases

Reactions measured:
- ATP + Coenzyme A + 4-Coumarate <-> Diphosphate + AMP + 4-Coumaroyl-CoA
- ATP + Coenzyme A + 3,4-Dihydroxy-trans-cinnamate <-> Diphosphate + AMP + Caffeoyl-CoA
- ATP + Coenzyme A + Ferulate <-> Diphosphate + AMP + Feruloyl-CoA
- ATP + Coenzyme A + Sinapate <-> Diphosphate + AMP + Sinapoyl-CoA
- ATP + Coenzyme A + trans-Cinnamate <-> Diphosphate + AMP + Cinnamoyl-CoA
- ATP + Coenzyme A + 5-Hydroxyferulate <-> Diphosphate + AMP + 5-Hydroxyferuloyl-CoA
- ATP + Coenzyme A + Cinnamic acid <-> Diphosphate + AMP + Cinnamoyl-CoA
- ATP + Coenzyme A + 2-Coumarate <-> Diphosphate + AMP + 2-Coumaroyl-CoA
- ATP + Coenzyme A + trans-3-Hydroxycinnamate <-> Diphosphate + AMP + 3-Coumaroyl-CoA
- ATP + Coenzyme A + Caffeate <-> Diphosphate + AMP + Caffeoyl-CoA
- ATP + Coenzyme A + Isoferulic acid <-> Diphosphate + AMP + Isoferuloyl-CoA
- ATP + Coenzyme A + 4-Methoxycinnamate <-> Diphosphate + AMP + 4-Methoxycinnamoyl-CoA
- ATP + Coenzyme A + 3,4-Dimethoxycinnamic acid <-> Diphosphate + AMP + 3,4-Dimethoxycinnamoyl-CoA
- ATP + Triphosphate <-> Diphosphate + Adenosine 5'-tetraphosphate
- Triphosphate + P1,P4-Bis(5'-adenosyl) tetraphosphate <-> ATP + Adenosine 5'-tetraphosphate